enabled by CPX-1407 Scer
GO-CAM causal activity model. Organism: Saccharomyces cerevisiae S288C.

Other statements:
- CPX-1407 (active in central element) [PMID 41297802]
- ECM11 (active in central element) [PMID 41297802]
- GMC2 (active in central element) [PMID 41297802]

Gene products: CPX-1407, ECM11, GMC2